Compound: Ferricytochrome b
KEGG compound C06260

Reactions
- Nitrate + 2 Ferrocytochrome b <=> Nitrite + H2O + 2 Ferricytochrome b (R00792, EC 1.9.6.1)

Cross-references
- PubChem: 8499
- ChEBI: 5022
